# Isoxanthohumol
KEGG compound C22606
Also called: 5-Methylsophoraflavanone B; 7-Hydroxy-2-(4-hydroxyphenyl)-5-methoxy-8-(3-methylbut-2-enyl)chroman-4-one

Properties:
  Formula: C21H22O5
  Exact mass: 354.1467
  Mol weight: 354.40

Classification:
  Dietary phytochemicals [br08012.html] > Flavonoids

Cross-references:
  CAS: 72247-79-1
  PubChem: 497619965
